Decrease, Photosynthesis leads to Decrease, Glycolysis
Key event relationship 1667, AOP-Wiki
Upstream event: Decrease, Photosynthesis
Downstream event: Decrease, Glycolysis

Part of:
- Reduction in photophosphorylation leading to growth inhibition in aquatic plants (AOP 245)